Automatic matches of the figure's words to Homo sapiens gene names (unchecked): FAS, FADD, BAX, SIRT1

Caption: Hypothesized diagram. The proposed schematic diagram from the current study shows that the cardiac Fas/FasL-mediated (Fas Ligand, Fas, FADD, and active caspase-8) and the mitochondria-mediated apoptotic pathways (Bax, cytosolic cytochrome c, Active caspase-9, and Active caspase-3) were activated by hypertension through IGF-II and p-JNK activation. Moreover, the pro-survival protein of SIRT1 appeared to have a compensatory pro-survival response after hypertension. However, these cardiac Fas/FasL-mediated and mitochondria-mediated apoptotic pathways appear to be suppressed or not activated via the enhanced SIRT1/PGC-1α pro-survival pathway (SIRT1, PGC-1, Bcl-2, and Bcl-xL) under hypertension after treated Irbesartan.
Paper: Angiotensin II Receptor Blocker Irbesartan Enhanced SIRT1 longevity Signaling Replaces the Mitochondrial Biogenetic Survival Pathway to Attenuate Hypertension-Induced Heart Apoptosis. Pei-Ying Pai, et al. J Cardiovasc Dev Dis. 2022 Aug;9(8):266. PMC9409657, F6
Pathway figure: Angiotensin II Receptor Blocker Irbesartan Enhanced SIRT1 longevity Signaling Replaces the Mitochondrial Biogenetic Survival Pathway to Attenuate Hypertension-Induced Heart Apoptosis
